A compound

Properties:
- Formula: C3H4O4
- Exact mass: 104.0110
- Mol weight: 104.06

Reactions:
- L-Serine + NAD+ + H2O <=> this compound + Ammonia + NADH + H+ (R00581, EC 1.4.1.7)
- L-Serine + Pyruvate <=> this compound + L-Alanine (R00585, EC 2.6.1.51)
- L-Serine + Glyoxylate <=> this compound + Glycine (R00588, EC 2.6.1.45)
- D-Glycerate + NAD+ <=> this compound + NADH + H+ (R01388, EC 1.1.1.26, 1.1.1.29)
- this compound + CO2 <=> Dihydroxyfumarate (R01390)
- D-Glycerate + NADP+ <=> this compound + NADPH + H+ (R01392, EC 1.1.1.79, 1.1.1.81)
- this compound <=> Glycolaldehyde + CO2 (R01393, EC 4.1.1.40)
- this compound <=> 2-Hydroxy-3-oxopropanoate (R01394, EC 5.3.1.22)

Pathways:
- Glycine, serine and threonine metabolism (map00260)
- Glyoxylate and dicarboxylate metabolism (map00630)
- Methane metabolism (map00680)
- Metabolic pathways (map01100)
- Biosynthesis of secondary metabolites (map01110)
- Microbial metabolism in diverse environments (map01120)
- Carbon metabolism (map01200)

Modules:
- Formaldehyde assimilation, serine pathway (M00346)
- Photorespiration (M00532)

This compound is Hydroxypyruvate.
KEGG compound C00168
Also called: Hydroxypyruvic acid; 3-Hydroxypyruvate; 3-Hydroxypyruvic acid

Cross-references:
- CAS: 1113-60-6
- PubChem: 3468
- ChEBI: 17180 30841
- KNApSAcK: C00007563
- PDB-CCD: 3PY[PDBj]
- J-GLOBAL: J515.825G
